Organism: Homo sapiens
Source: CellChatDB complex, category

Members (696):
- ACKR1, ACKR2, ACKR3, ACKR4, ACVR2A, ACVR2B, ADCYAP1, ADCYAP1R1, ADIPOQ, ADIPOR1, ADIPOR2, ADM, AGRP, AGT, AGTR1, AGTR2, ALK, AMH, ANGPT1, ANGPT2, ANGPTL1, ANGPTL2, ANGPTL3, ANGPTL4, ANGPTL7, ANXA1, APCDD1, APELA, APLN, APLNR, AREG, ARTN, AVP, AVPR1A, AVPR1B, AVPR2, AXL, BAG6, BAMBI, BDKRB1, BDKRB2, BDNF, BMP10, BMP15, BMP2, BMP3, BMP4, BMP5, BMP6, BMP7
- BMP8A, BMP8B, BOC, BSG, BTC, BTLA, C3, C3AR1, C4A, C5, C5AR1, CALCA, CALCB, CALCR, CALCRL, CAP1, CCK, CCKAR, CCKBR, CCL1, CCL11, CCL13, CCL14, CCL15, CCL16, CCL17, CCL18, CCL19, CCL2, CCL20, CCL21, CCL22, CCL23, CCL24, CCL25, CCL26, CCL27, CCL28, CCL3, CCL3L1, CCL4, CCL5, CCL7, CCL8, CCR1, CCR10, CCR2, CCR3, CCR4, CCR5
- CCR6, CCR7, CCR8, CCR9, CD27, CD4, CD40LG, CD44, CD70, CDH11, CDH5, CDON, CER1, CGA, CHRD, CHRNA1, CHRNA10, CHRNA2, CHRNA3, CHRNA4, CHRNA5, CHRNA6, CHRNA7, CHRNA9, CHRNB1, CHRNB2, CHRNB3, CHRNB4, CHRND, CHRNE, CHRNG, CLCF1, CMKLR1, CMKLR2, CNTF, CORT, CR2, CRH, CRHR1, CRHR2, CSF1, CSF1R, CSF2, CSF3, CSF3R, CTF1, CTSG, CX3CL1, CX3CR1, CXCL1
- CXCL10, CXCL11, CXCL12, CXCL13, CXCL16, CXCL2, CXCL3, CXCL5, CXCL6, CXCL8, CXCL9, CXCR1, CXCR2, CXCR3, CXCR4, CXCR5, CXCR6, DCN, DHH, DKK1, DKK2, DKK4, DRAXIN, EDA, EDA2R, EDAR, EDN1, EDN2, EDN3, EDNRA, EDNRB, EGF, EGFR, EMILIN1, ENG, ENHO, ENPP1, EPO, EPOR, ERBB3, ERBB4, EREG, F2, F2R, F2RL1, F2RL2, F2RL3, FAS, FASLG, FGF1
- FGF10, FGF16, FGF17, FGF18, FGF19, FGF2, FGF20, FGF21, FGF22, FGF23, FGF3, FGF4, FGF5, FGF6, FGF7, FGF8, FGF9, FGFR1, FGFR2, FGFR3, FGFR4, FLT1, FLT3, FLT3LG, FLT4, FMOD, FPR1, FPR2, FPR3, FRZB, FSHB, FSHR, FST, FZD1, FZD10, FZD2, FZD3, FZD4, FZD5, FZD6, FZD7, FZD8, FZD9, GAL, GALP, GALR1, GALR2, GALR3, GAS1, GAS6
- GCG, GCGR, GDF1, GDF10, GDF11, GDF15, GDF2, GDF3, GDF5, GDF6, GDF7, GDF9, GDNF, GH1, GHR, GHRH, GHRHR, GHRL, GHSR, GIP, GIPR, GLP1R, GLP2R, GNRH1, GNRHR, GPC4, GPR19, GPR37, GPR37L1, GPR83, GREM1, GREM2, GRN, GRP, GRPR, GUCA2A, GUCA2B, GUCY2C, GZMA, HAVCR2, HBEGF, HCRT, HCRTR1, HCRTR2, HGF, HHIP, IAPP, IFNA10, IFNA13, IFNA14
- IFNA16, IFNA17, IFNA2, IFNA21, IFNA4, IFNA5, IFNA6, IFNA7, IFNA8, IFNB1, IFNE, IFNG, IFNK, IFNW1, IGF1, IGF1R, IGF2, IGF2R, IGFBP1, IGFBP2, IGFBP3, IGFBP4, IGFBP5, IGFBP6, IGFL3, IGFLR1, IHH, IL10, IL11, IL13, IL13RA1, IL13RA2, IL15, IL16, IL17A, IL17B, IL17C, IL17F, IL17RB, IL17RD, IL18, IL19, IL1A, IL1B, IL1F10, IL1R2, IL1RN, IL2, IL20, IL21
- IL22, IL24, IL25, IL26, IL3, IL31, IL33, IL34, IL36A, IL36B, IL36G, IL36RN, IL37, IL4, IL4R, IL5, IL6, IL7, IL9, INHBA, INHBB, INHBC, INHBE, INS, INSL3, INSL5, INSR, KDR, KISS1, KISS1R, KIT, KITLG, KL, KLB, KLK1, KLK14, KLK2, KLK3, KLK4, KLK5, KLK6, KLK7, KLK8, KNG1, LEAP2, LEFTY1, LEFTY2, LEP, LEPR, LGALS9
- LHB, LHCGR, LIF, LILRB3, LRP1, LRP2, LTA, LTBP1, LTBR, MARCO, MAS1, MC1R, MC2R, MC3R, MC4R, MC5R, MCAM, MCHR1, MDK, MERTK, MET, MIF, MPL, MSTN, MT-RNR2, NAMPT, NBL1, NCL, NCR3, NGF, NGFR, NMB, NMBR, NMS, NMU, NMUR1, NMUR2, NODAL, NOG, NOTUM, NPB, NPBWR1, NPFF, NPFFR1, NPFFR2, NPPA, NPPB, NPPC, NPR1, NPR2
- NPR3, NPS, NPSR1, NPVF, NPW, NPY, NPY1R, NPY2R, NPY4R, NPY5R, NPY6R, NRG1, NRG2, NRG3, NRG4, NRP1, NRP2, NRTN, NTF3, NTF4, NTRK1, NTRK2, NTRK3, NTS, NTSR1, NTSR2, OPRD1, OPRK1, OPRL1, OPRM1, OSM, OSTN, OXT, OXTR, P4HB, PARD3, PDGFA, PDGFB, PDGFC, PDGFD, PDGFRA, PDGFRB, PDYN, PENK, PF4, PF4V1, PGF, PLAU, PLAUR, PLG
- PLXND1, PMCH, POMC, PORCN, POSTN, PPBP, PPIA, PPY, PRL, PRLH, PRLHR, PRLR, PROC, PROCR, PROK1, PROK2, PROKR1, PROKR2, PROS1, PRSS1, PRSS2, PRSS3, PSAP, PSPN, PTH, PTH1R, PTH2, PTH2R, PTHLH, PTN, PTPRB, PTPRC, PTPRD, PTPRF, PTPRS, PTPRZ1, PYY, QRFP, QRFPR, RAET1E, RARRES2, RBP4, RETN, RLN1, RLN3, RNF43, ROBO1, ROBO2, ROR1, ROR2
- RSPO1, RSPO2, RSPO3, RSPO4, RXFP1, RXFP2, RXFP3, RXFP4, RYK, SAA1, SCGB3A2, SCT, SCTR, SDC1, SDC2, SDC3, SDC4, SEMA3A, SEMA3B, SEMA3C, SEMA3D, SEMA3E, SEMA3F, SEMA3G, SERPINF1, SFRP1, SFRP2, SFRP4, SFRP5, SHH, SLIT1, SLIT2, SLITRK1, SLITRK2, SLITRK3, SLITRK4, SLITRK5, SLITRK6, SLURP1, SLURP2, SORT1, SOST, SOSTDC1, SPARC, SPP1, SST, SSTR1, SSTR2, SSTR3, SSTR4
- SSTR5, STRA6, TAC1, TAC3, TAC4, TACR1, TACR2, TACR3, TAFA4, TEK, TGFA, TGFB1, TGFB2, TGFB3, TGFBR2, THBS1, THPO, TIE1, TLR4, TMEM219, TNF, TNFRSF10A, TNFRSF11A, TNFRSF11B, TNFRSF12A, TNFRSF13B, TNFRSF13C, TNFRSF14, TNFRSF17, TNFRSF18, TNFRSF1A, TNFRSF1B, TNFRSF25, TNFRSF4, TNFRSF8, TNFRSF9, TNFSF10, TNFSF11, TNFSF12, TNFSF13, TNFSF13B, TNFSF14, TNFSF15, TNFSF18, TNFSF4, TNFSF8, TNFSF9, TRH, TRHR, TSHB
- TSHR, TSLP, TUB, TULP1, TULP2, TYRO3, UCN, UCN2, UCN3, ULBP1, ULBP2, ULBP3, UTS2, UTS2B, UTS2R, VEGFA, VEGFB, VEGFC, VEGFD, VIP, VIPR1, VIPR2, WIF1, WNT1, WNT10A, WNT10B, WNT11, WNT16, WNT2, WNT2B, WNT3, WNT3A, WNT4, WNT5A, WNT5B, WNT6, WNT7A, WNT7B, WNT8A, WNT8B, WNT9A, WNT9B, XCL1, XCL2, XCR1, ZNRF3

Category: Secreted Signaling